Type: synthetic organic

Targets:
BLK proto-oncogene, Src family tyrosine kinase [BLK] (inhibitor, inhibition; pIC50 6.9; human; PMID 25593320)
BMX non-receptor tyrosine kinase [BMX] (inhibitor, inhibition; pIC50 7.8; human; PMID 25593320)
Bruton tyrosine kinase [BTK] (inhibitor, inhibition; pIC50 7.8; human; PMID 25593320)
IL2 inducible T cell kinase [ITK] (inhibitor, inhibition, selective; pIC50 9.5; human; PMID 25593320)
Janus kinase 3 [JAK3] (inhibitor, inhibition; pIC50 7.5; human; PMID 25593320)
tec protein tyrosine kinase [TEC] (inhibitor, inhibition; pIC50 8.5; human; PMID 25593320)
TXK tyrosine kinase [TXK] (inhibitor, inhibition, selective; pIC50 8.9; human; PMID 25593320)

Ligand: PRN694